Pathway figure: Core intracellular signaling pathways in macrophages in UC
Paper: Macrophages in Ulcerative Colitis: Immunomodulatory Roles, Phenotypic Switching, and Therapeutic Targeting. Maojun Zhao, et al. J Innate Immun. 2026;18(1). PMC12923256, F3
Automatic matches of the figure's words to Homo sapiens gene names (unchecked): TLR4, NLRP3, STAT1, STAT6

Caption: Core intracellular signaling pathways in macrophages in UC. Receptors on the cell membrane (e.g., TLR4, TNFR) activate the NF-κB pathway upon receiving signals like TNF-α and LPS, prompting the IKK complex to phosphorylate and degrade IκB, releasing NF-κB dimers into the nucleus to initiate transcription of pro-inflammatory genes (e.g., TNF, IL-6). Simultaneously, cytokines (e.g., IFN-γ, IL-4/13) activate JAK kinases and STAT proteins (e.g., STAT1 driving M1 gene iNOS expression, STAT6 regulating M2 gene Arg1) via the JAK-STAT pathway, controlling macrophage polarization direction. Intracellular danger signals (e.g., ATP, ROS) activate the NLRP3 inflammasome, which, upon assembly, activates caspase-1, subsequently cleaving pro-IL-1β/pro-IL-18 into their active forms and inducing pyroptosis. These pathways cross talk with each other, collectively driving macrophages toward the M1 phenotype, inducing metabolic reprogramming such as aerobic glycolysis, and promoting the massive synthesis and secretion of pro-inflammatory factors and ROS/RNS, ultimately mediating the inflammatory progression and tissue damage in UC
